Nucleotide Salvage Pathway in Acetobacter pomorum
Subsystem of Ankrah2021 - Genome scale metabolic model of Drosophila gut microbe Acetobacter pomorum (BioModels MODEL2002040003), a genome-scale metabolic model of Acetobacter pomorum. It holds 5 reactions and 1 gene.

- ATP + H2O → AMP + H+ + Diphosphate in the cytoplasm. Nucleoside triphosphate pyrophosphorylase (atp) (EC 3.6.1.8), encoded by ApDm4_0487.
- GTP + H2O → GMP + H+ + Diphosphate in the cytoplasm. Nucleoside triphosphate pyrophosphorylase (gtp) (EC 3.6.1.8), encoded by ApDm4_0487.
- CTP + H2O → CMP + H+ + Diphosphate in the cytoplasm. Nucleoside triphosphate pyrophosphorylase (ctp) (EC 3.6.1.8), encoded by ApDm4_0487.
- H2O + UTP → H+ + Diphosphate + UMP in the cytoplasm. Nucleoside triphosphate pyrophosphorylase (utp) (EC 3.6.1.8), encoded by ApDm4_0487.
- H2O + ITP → H+ + IMP + Diphosphate in the cytoplasm. Nucleoside triphosphate pyrophosphorylase (itp) (EC 3.6.1.8), encoded by ApDm4_0487.